Curated chemical-gene interactions, Comparative Toxicogenomics Database
Organism: Homo sapiens

The compound metabolite results in decreased activity of protein:
- ACHE (PMID 30625376)

The compound metabolite affects the activity of protein:
- TP53 (PMID 35435491)

Interactions in context:
- the compound inhibits the reaction [[6-fluorotestosterone co-treated with Norgestrel] binds to and results in increased activity of AR protein] (PMID 33049310)
- the compound binds to and results in increased activity of ESR1 protein (PMID 33049310)
- the compound binds to and results in increased activity of ESR2 protein (PMID 33049310)
- the compound binds to and results in increased activity of NR1I2 protein (PMID 21115097, 33049310)
- the compound binds to and results in increased activity of PPARG protein (PMID 33049310)

Effects on cell and tissue processes:
- the compound results in decreased cellular metabolic process, in A549 Cells (PMID 34542374)
- the compound affects maintenance of mitotic sister chromatid cohesion, in Blood, Lymphocytes (PMID 34334017)
- [the compound affects maintenance of mitotic sister chromatid cohesion] which results in increased replication-born double-strand break repair via sister chromatid exchange, in Blood, Lymphocytes (PMID 34334017)

Compound: Tetrachlorvinphos (MeSH D013751)
